Organism: Homo sapiens
Source: UniProt tissue, tissue

Members (2426):
2, A4GALT, AACS, AADAT, AAK1, AAMP, AASDHPPT, AATF, ABAT, ABCA10, ABCA3, ABCA8, ABCA9, ABCB10, ABCD2, ABCG8, ABHD14B, ABI3, ABI3BP, ABLIM1, ABLIM3, ABR, ABRAXAS2, ABTB1, ACACB, ACAD11, ACAD8, ACAD9, ACADVL, ACAP1, ACE, ACE2, ACKR4, ACOT2, ACOT4, ACOX1, ACOX2, ACP4, ACP6, ACSL1, ACVR1C, ADAM23, ADAM9, ADAMTS17, ADAMTS20, ADAMTS4, ADAMTS5, ADAMTS7, ADAMTS8, ADAMTS9
ADAMTSL4, ADAP2, ADARB1, ADCY10, ADCY3, ADCY9, ADD2, ADGRA2, ADGRB2, ADGRB3, ADGRE2, ADGRG1, ADI1, ADIPOR1, ADIPOR2, ADIRF, ADNP, ADRA1A, ADSS1, AFF4, AGAP2, AGK, AGPAT1, AGTRAP, AHR, AHSA1, AIDA, AIFM2, AIG1, AIP, AK2, AK3, AK4, AK6, AKAP11, AKAP13, AKAP17A, AKAP7, AKAP8, AKIRIN1, AKR7A2, AKT1S1, AKT3, ALDH1L2, ALDH4A1, ALDH5A1, ALDH7A1, ALDH9A1, ALG10B, ALG5
ALG9, ALKBH2, ALKBH3, ALS2CL, ANAPC11, ANGPTL1, ANGPTL2, ANGPTL4, ANKRD23, ANLN, ANO10, ANO5, ANP32B, ANTXR2, ANXA7, AOC3, AP2A1, AP3D1, APAF1, APC, APCDD1, APELA, APH1A, APH1B, API5, APIP, APLNR, APLP2, APMAP, APOBEC2, APOBEC3B, APOBEC3C, APOBR, APOL3, APOL4, APOL6, APP, APPL1, APPL2, AQP1, AQP4, AR, ARAP1, ARAP2, ARF6, ARFGEF1, ARFGEF2, ARFGEF3, ARFIP1, ARG2
ARHGAP10, ARHGAP17, ARHGAP21, ARHGAP29, ARHGAP6, ARHGEF10L, ARHGEF17, ARHGEF25, ARHGEF3, ARHGEF5, ARHGEF9, ARID1A, ARID1B, ARID2, ARL1, ARL6IP1, ARMC10, ARMCX1, ARMCX2, ARSD, ARSG, ARSK, ARTN, ARVCF, ASAH1, ASAH2, ASAP2, ASB8, ASH1L, ASIC3, ASPH, ASPN, ASPSCR1, ASXL1, ATF7, ATG3, ATIC, ATM, ATN1, ATOH8, ATP13A4, ATP1B4, ATP2A2, ATP2B4, ATP5F1A, ATP5F1C, ATP6AP2, ATP6V0E2, ATP7A, ATP8A1
ATXN2, AUNIP, AUP1, AURKAIP1, AVEN, B3GALNT1, B3GALT2, B3GALT4, B3GNT8, B4GALT4, B4GALT7, B4GAT1, BAG5, BAK1, BANF1, BANF2, BARX1, BAZ1B, BAZ2A, BBS1, BBS7, BCAS3, BCCIP, BCL2L11, BCL2L13, BCL2L2, BCL6B, BCO2, BDNF, BEND3, BEX4, BFAR, BHLHE40, BHLHE41, BHMT2, BICD1, BICRA, BIRC7, BLVRB, BMAL1, BMAL2, BMP2, BMPR2, BNC1, BNIP1, BOC, BPHL, BPNT1, BRCC3, BRD8
BRINP1, BST2, BTBD1, BTBD10, BTN3A1, BTNL2, BUB1, BUD23, C11orf21, C11orf24, C1D, C1GALT1, C1RL, C1orf52, C2orf88, C3AR1, C4A, C4B, C4orf54, C8orf17, C9orf72, CA14, CA5B, CACNA1A, CACNA1C, CACNA1G, CACNA1H, CACNA2D2, CACNB1, CADPS, CALCRL, CALD1, CALML6, CALU, CAMK2N2, CAMTA1, CAPS2, CARD18, CARD19, CARD8, CARMIL1, CASP1, CASP2, CASP3, CASP7, CASP9, CASR, CASZ1, CAV1, CAVIN2
CAVIN3, CBFA2T2, CBFA2T3, CBLB, CBR3, CBS, CBY1, CC2D2A, CCDC50, CCDC80, CCER2, CCHCR1, CCKBR, CCL15, CCL26, CCL8, CCN4, CCN5, CCNB1IP1, CCNC, CCNF, CCR10, CCRL2, CD109, CD274, CD300LF, CD300LG, CDC37L1, CDC42BPA, CDC42BPB, CDC42BPG, CDC42EP2, CDC42EP3, CDC73, CDCA4, CDH13, CDIP1, CDIPT, CDK14, CDK5RAP1, CDK5RAP2, CDK5RAP3, CDKN1C, CDKN2C, CDO1, CDS2, CEACAM3, CECR2, CECR9, CEFIP
CELF2, CENPM, CEP20, CEP350, CEP43, CERK, CERS2, CES1, CFAP36, CFAP418, CFL2, CFLAR, CGN, CHCHD10, CHCHD3, CHI3L2, CHMP2B, CHMP3, CHMP4A, CHMP4B, CHMP4C, CHN2, CHP1, CHPF, CHPT1, CHRAC1, CHRDL2, CHRNA1, CHST10, CHST11, CHST12, CHST3, CHST7, CHST9, CHSY1, CIAPIN1, CIDEC, CILK1, CIR1, CISD2, CITED4, CKAP5, CKLF, CKMT2, CLCN4, CLDN1, CLEC12B, CLIC1, CLIC2, CLIC3
CLIC4, CLIC6, CLK4, CLMP, CLOCK, CLPP, CLPX, CLSTN1, CLSTN3, CLTCL1, CLU, CMA1, CMAS, CMYA5, CNIH1, CNN2, CNNM3, CNNM4, CNOT1, CNOT2, CNOT3, CNOT6L, CNTNAP1, COASY, COL20A1, COL21A1, COL4A3, COL8A1, COL8A2, COLEC12, COLGALT1, COMMD1, COMMD5, COMMD6, COP1, COPS3, COPS7A, COQ2, COQ7, COQ8A, CORIN, COX15, COX16, COX6A2, COX6B2, CPA4, CPAMD8, CPD, CPEB1, CPNE4
CPNE5, CPT1A, CPT1B, CPTP, CPVL, CRAT, CRB2, CREB3L2, CREBZF, CRELD2, CRIM1, CRIP2, CRLF1, CRLF2, CRLS1, CRNN, CRTAC1, CRTC1, CRTC2, CRTC3, CRY2, CSNK1D, CSNK1E, CSRP2, CST9, CTBP2, CTF1, CTNNA3, CTNNBL1, CTNS, CTSF, CTTNBP2, CUL7, CX3CL1, CXADR, CXCL12, CXCL14, CXCL16, CXCR3, CXCR4, CYGB, CYLD, CYP1B1, CYP26A1, CYP2A13, CYP2J2, CYP2U1, CYP4F11, CYP4F12, CYP4V2
CYP4X1, CYS1, CYSLTR1, CYSLTR2, DAB2, DACH1, DAPK2, DAPP1, DAZAP1, DBI, DBN1, DCAF6, DCBLD2, DCLK1, DCLK2, DCLRE1A, DCP1A, DCP2, DCUN1D1, DCX, DCXR, DDAH2, DDB2, DDR1, DDR2, DDT, DDX24, DDX50, DDX56, DECR1, DEDD2, DENR, DERPC, DEXI, DGCR2, DGCR6, DGCR6L, DGKZ, DHCR24, DHRS1, DHRS11, DHRS3, DHRS9, DHX32, DIABLO, DIAPH1, DIAPH2-AS1, DIO2, DIP2B, DIRAS1
DKK2, DKK3, DLG5, DLL1, DMD, DMPK, DMTN, DMXL1, DNAJA3, DNAJB2, DNAJB4, DNAJB6, DNAJC12, DNAJC15, DNAJC30, DNAJC5, DNAJC9, DNALI1, DNM1L, DNMBP, DNMT1, DNMT3A, DNMT3B, DNPH1, DOCK9, DOK1, DOK4, DOK5, DOK7, DPCD, DPH1, DPH2, DPH3, DPP9, DPT, DPY19L2P1, DPYSL3, DRAM2, DRAP1, DRG1, DRG2, DSC2, DSCAML1, DSCR8, DSG4, DSP, DSTYK, DUOX1, DUS2, DUSP1
DUSP19, DUSP22, DUSP8, DVL1P1, DYM, DYNC2LI1, DYNLRB1, DYNLRB2, DYNLT1, DYRK1B, DYRK3, DYSF, DZIP3, E2F4, E2F6, EAF1, EAF2, EAPP, EBAG9, ECD, ECE1, ECI2, EDF1, EED, EEF1A2, EFNB1, EGLN1, EGLN2, EGLN3, EHD2, EHD3, EHD4, EHF, EID1, EID2, EIF2A, EIF4EBP3, EIF4G2, EIF4H, ELAC1, ELAC2, ELF1, ELF2, ELF4, ELMOD2, ELOVL4, ELP5, EMC4, EMC8, EMCN
EMD, EMILIN1, ENTPD2, ENTPD6, EOLA1, EPAS1, EPB41L1, EPB41L4A, EPDR1, EPHB2, EPHB4, EPHB6, EPM2A, EPM2AIP1, EPS8, ERBB4, ERBIN, ERCC6, ERF, ERLIN1, ERV3-1, ESCO1, ESR2, ESRRG, ESS2, ETFB, ETNK1, ETV1, EVA1A, EVC, EVC2, EYA1, EYA2, EYA4, F2RL2, FAAH2, FADS1, FADS2, FAF1, FAM171A1, FAM237A, FAM3A, FAM50A, FARP1, FASTK, FASTKD1, FASTKD2, FASTKD3, FASTKD5, FATE1
FBLIM1, FBLN2, FBLN5, FBN3, FBXL2, FBXL4, FBXO16, FBXO17, FBXO27, FBXO40, FBXO44, FBXW10B, FCGRT, FCHSD2, FCMR, FCRL1, FERMT1, FEZ2, FGD4, FGF1, FGFR3, FGFRL1, FHL1, FHL2, FHOD3, FIBP, FITM1, FKBP6, FKRP, FKTN, FLCN, FLG, FLG2, FLII, FLNB, FLRT2, FLRT3, FLT1, FLT4, FMNL1, FNDC5, FNIP1, FNIP2, FOCAD, FOXE1, FOXO1, FOXO4, FRA10AC1, FRAS1, FRMD7
FRMD8, FRS2, FRZB, FTMT, FTSJ1, FUT10, FXN, FXR1, FXR2, FXYD1, FYCO1, FZD10, FZD2, FZD8, FZR1, G0S2, G6PC3, GABARAP, GABARAPL1, GABARAPL2, GABARAPL3, GABBR1, GABBR2, GADD45GIP1, GAL3ST2, GAL3ST3, GALNT11, GALNT12, GALNT15, GALNT17, GALNT8, GALNT9, GALR2, GAN, GAS2L3, GAS8, GATA6, GATB, GATM, GBA2, GCAT, GCKR, GCNA, GEM, GFPT2, GGNBP2, GGT7, GIMAP6, GIMAP7, GIMAP8
GJA1, GJA10, GJA4, GJC3, GJD3, GJD4, GLG1, GLIPR1, GLIS2, GLOD4, GLRX2, GLRX3, GLS, GLS2, GMDS, GMFG, GMPR2, GNB1L, GNB4, GNE, GNPDA2, GNPTAB, GOLGA3, GOLGA6A, GOLGA8B, GP1BB, GPAT3, GPAT4, GPR132, GPR137B, GPR17, GPR182, GPR183, GPR27, GPR33, GPR78, GPR84, GPRC5A, GPRC5B, GPRC5D, GPRC6A, GPSM3, GPT, GPX2, GRB10, GRB14, GRIN2C, GRK5, GSDME, GSKIP
GSTO1, GSTZ1, GTF2IRD1, GULP1, GYG1, GYG2, GZF1, HABP4, HACD1, HACD2, HACD3, HACD4, HACE1, HADH, HAMP, HAND1, HAND2, HARS1, HARS2, HAUS1, HBS1L, HCN2, HCN4, HCRT, HDAC1, HDAC11, HDAC8, HDAC9, HDGFL2, HDGFL3, HECA, HECW2, HELZ2, HERC4, HERC6, HEY1, HGSNAT, HHATL, HIBCH, HID1, HIF1A, HIF3A, HINFP, HIP1R, HIPK1, HIPK2, HIPK3, HIRA, HIRIP3, HJV
HLTF, HM13, HMBOX1, HMGCS2, HMGN3, HNF4G, HNRNPDL, HNRNPLL, HOPX, HPGDS, HRH4, HS3ST1, HS3ST2, HS3ST3A1, HSCB, HSD17B11, HSD17B4, HSD17B8, HSDL1, HSF4, HSH2D, HSPA12B, HSPB1, HSPB2, HSPB7, HSPB8, HTATIP2, HTD2, HTR2B, HTRA3, HUWE1, HYAL1, HYCC1, ICA1, IER3IP1, IFRD2, IFT81, IFT88, IGBP1, IGF1R, IGF2, IGF2BP2, IGFL2, IGSF1, IKBKB, IKBKG, IKZF4, IKZF5, IL13RA1, IL15
IL17RC, IL17RD, IL18BP, IL18R1, IL18RAP, IL1RAPL1, IL1RL1, IL22RA2, IL27RA, IL34, IL36B, IL37, ILDR1, ILDR2, ILVBL, INE1, ING3, INMT, INPP4B, INPP5A, INPP5E, INPP5K, INPPL1, INSM2, INSR, INTS6, IPO13, IPPK, IQCJ-SCHIP1, IQGAP1, IQSEC1, IRF2BPL, IRX2-DT, ISCA1, ISCU, ISLR, ISM2, ISYNA1, ITGA10, ITGA11, ITGA3, ITGA6, ITGB4, ITLN1, ITPA, ITPK1, ITPR2, ITSN1, JADE1, JAG2
JAKMIP3, JAM2, JMJD6, JPH1, JPH2, JUP, KANK1, KANK2, KAT14, KAT2B, KAT6B, KCMF1, KCNA4, KCNA7, KCNAB3, KCNB1, KCND2, KCND3, KCNE1, KCNE2, KCNE4, KCNE5, KCNF1, KCNG2, KCNH2, KCNH5, KCNIP2, KCNJ1, KCNJ2, KCNJ4, KCNJ5, KCNK1, KCNK15, KCNK3, KCNK6, KCNMB2, KCNMB3, KCNQ1, KCNQ4, KDM3B, KDSR, KHDC4, KIAA1549, KIF13A, KIF16B, KIF1B, KIF1C, KIF2B, KIF2C, KIF4A
KIF7, KIFBP, KIN, KLF6, KLHDC2, KLHL24, KLHL31, KLHL7, KLK6, KLRF1, KMT2A, KMT2B, KMT2C, KPNA3, KPNA4, KRBOX4, KRIT1, KRTCAP2, LAMA4, LAMA5, LAMC3, LAMP2, LANCL1, LARGE1, LARS2, LATS2, LBH, LBR, LCE5A, LCLAT1, LDAF1, LDB1, LDB3, LDHD, LDLRAD3, LDLRAP1, LEMD3, LEO1, LEPR, LEPROT, LEPROTL1, LETMD1, LGI2, LGMN, LGR4, LHFPL6, LIG3, LIG4, LIMA1, LIMK1
LINC00313, LINC00597, LIPA, LIPG, LIPH, LIPT1, LLGL1, LMAN2L, LMBR1, LMCD1, LMOD1, LMOD2, LMX1A, LNPEP, LNX1, LONP1, LOX, LOXL3, LPAR1, LPAR2, LPAR3, LPCAT3, LRIF1, LRP10, LRP12, LRP3, LRPPRC, LRR1, LRRC17, LRRC3, LRRC39, LRRC8A, LRRC8C, LRRFIP2, LRRK2, LTB4R, LTBP2, LTBP3, LTBP4, LUC7L3, LXN, LYPD6, LZTFL1, LZTS1, MACF1, MADCAM1, MADD, MAFG, MAFIP, MAGEL2
MAGI1, MAML1, MANBA, MANEA, MAOA, MAP1LC3A, MAP1LC3B, MAP1S, MAP2K5, MAP2K6, MAP3K11, MAP3K4, MAP3K5, MAP4K3, MAPK11, MAPK12, MAPK14, MAPK4, MAPK6, MAPK7, MAPK8IP1, MAPKAP1, MAPKAPK3, MARCHF5, MARK1, MARK2, MARK4, MAVS, MAX, MBD2, MBD5, MBIP, MBNL1, MBNL2, MBTPS2, MCF2, MCHR1, MDGA1, MED15, MED24, MED25, MED30, MEFV, METRNL, MFF, MFN1, MFN2, MFSD10, MGAT4C, MGLL
MGST2, MGST3, MIB2, MID1, MIEF1, MIEF2, MIER1, MINDY3, MIPOL1, MLF1, MLH1, MLIP, MLST8, MLX, MLXIPL, MLYCD, MMEL1, MMP15, MMP16, MMP19, MOAP1, MOB1A, MOCS2, MOK, MORC3, MPDZ, MPI, MPLKIP, MPV17, MPV17L, MPZL1, MRAS, MRM2, MRPL39, MRPL43, MRPS30, MRTFA, MS4A5, MS4A7, MSL3, MSLN, MSRB2, MT-RNR2, MTDH, MTERF2, MTERF3, MTMR12, MTMR14, MTMR4, MTR
MTRNR2L2, MTRNR2L3, MTRNR2L4, MTUS1, MUC3A, MUL1, MVD, MXI1, MYBPHL, MYCBP, MYCNOS, MYH14, MYH3, MYH7B, MYLK2, MYLK3, MYO6, MYOC, MYOCD, MYOT, MYOZ1, MYOZ2, MYOZ3, MYRIP, MYZAP, N4BP1, NAA15, NAA80, NAALAD2, NAGS, NAMPT, NARF, NAV1, NAV2, NAV3, NAXE, NBAS, NBEA, NCKAP1, NCKIPSD, NCLN, NCOA3, NDEL1, NDFIP2, NDOR1, NDRG1, NDRG2, NDRG4, NDST1, NDUFA1
NDUFA13, NDUFA5, NDUFAF2, NDUFAF6, NDUFS8, NECAB3, NEDD8, NEIL2, NEK6, NEK7, NEK9, NELFA, NELFB, NELFCD, NELFE, NEMF, NENF, NEU1, NEU3, NEXN, NF2, NFAT5, NFATC2, NFATC4, NFE2L3, NFKBIE, NFKBIZ, NFS1, NGRN, NHERF4, NHLRC1, NHLRC2, NHP2, NIBAN1, NID2, NIN, NINJ2, NIPBL, NIPSNAP2, NIPSNAP3A, NIT1, NIT2, NKD1, NKG7, NKX2-5, NLGN4X, NLRC5, NLRP10, NLRP2B, NLRP7
NLRX1, NME1, NME4, NMNAT1, NMNAT2, NMRK2, NMT1, NNMT, NNT, NOC3L, NOL3, NOL7, NOM1, NOMO2, NONO, NOP53, NOS1, NOSIP, NOSTRIN, NOTCH2, NOTCH4, NOX4, NPC1L1, NPFFR2, NPHP1, NPHP3, NPHP4, NPLOC4, NPRL2, NPTX2, NPY6R, NR0B2, NR2C2AP, NR2F6, NR3C1, NR5A2, NRG1, NRG3, NRP1, NRXN3, NSD3, NSDHL, NSMF, NSUN5, NT5C, NT5C1A, NT5C1B, NT5M, NTHL1, NTN1
NTN4, NTRK2, NUAK1, NUDC, NUDCD1, NUDT11, NUDT16, NUDT21, NUDT3, NUDT4, NUDT7, NUFIP1, NUP155, NUP210, NUPR1, NVL, OBSL1, OCC1, OCRL, OFD1, OGFR, OGT, OLFML1, OLFML3, OMA1, OPA1, OPTN, OR51E1, ORMDL1, ORMDL2, ORMDL3, OSBPL3, OSGEP, OTOF, OTOGL, OTUD7B, OVOL2, OXCT1, OXSM, P2RY13, P2RY14, P2RY2, P2RY8, P3H3, P3H4, P4HA1, P4HA2, P4HTM, PA2G4, PACRG
PACSIN1, PACSIN3, PAIP2B, PAK1IP1, PALM, PANK1, PARD3B, PARD6A, PARK7, PARM1, PARP10, PARP2, PARP3, PARP4, PARP9, PARVA, PARVB, PATJ, PCBP1, PCDH12, PCDH15, PCDH7, PCLAF, PCOLCE2, PCSK6, PCTP, PCYT2, PDCD1LG2, PDCD5, PDE11A, PDE1A, PDE1C, PDE2A, PDE4B, PDE4DIP, PDE5A, PDE7A, PDE7B, PDE9A, PDGFB, PDGFC, PDGFD, PDGFRA, PDK1, PDK2, PDK3, PDK4, PDLIM1, PDLIM3, PDLIM5
PDZRN3, PEA15, PEAR1, PECAM1, PELI3, PER1, PER2, PERP, PEX26, PEX5, PEX7, PFKFB2, PFN2, PGAM2, PGBD3, PGLYRP2, PGM3, PHF1, PHF19, PHF20, PHF21A, PHKA1, PHPT1, PHYH, PI4K2A, PI4KB, PIANP, PID1, PIH1D1, PIK3C2A, PIK3CD, PIK3CG, PIK3R3, PIM3, PINK1, PIP4K2B, PIP5K1A, PIP5K1B, PIP5K1C, PIR, PITPNM2, PKD1L2, PKD1L3, PKN1, PKP2, PLA2G12A, PLA2G15, PLA2G2A, PLA2G2E, PLA2G2F
PLA2G3, PLA2G4B, PLA2G4C, PLA2G5, PLAAT1, PLBD2, PLCD1, PLCXD3, PLD1, PLD6, PLEC, PLEKHA1, PLEKHA2, PLEKHA4, PLEKHA5, PLEKHA6, PLEKHF1, PLEKHF2, PLEKHG5, PLEKHG6, PLEKHM1, PLEKHO1, PLIN5, PLK2, PLK3, PLOD3, PLPP3, PLSCR1, PLSCR3, PLSCR4, PLTP, PLVAP, PLXNC1, PLXND1, PMF1, PMM1, PMS2P1, PMS2P2, PMVK, PNISR, PNKP, PNMA3, PNN, PNO1, PNPLA2, PNPLA4, PNPLA8, PNRC2, PODN, POFUT1
POFUT2, POGLUT1, POLD1, POLE3, POLK, POLN, POLR2J, POLR2M, POMGNT2, POMK, POMT1, PON1, PON2, POPDC2, POPDC3, PORCN, POU5F2, POU6F1, PPARA, PPARG, PPARGC1A, PPARGC1B, PPFIA4, PPIC, PPIE, PPIL1, PPIL2, PPIP5K1, PPM1B, PPM1G, PPM1L, PPOX, PPP1R10, PPP1R12B, PPP1R12C, PPP1R13L, PPP1R3A, PPP1R3B, PPP1R3D, PPP1R3F, PPP1R8, PPP2R3A, PPP2R5A, PPP2R5C, PPP6C, PPP6R2, PPP6R3, PPRC1, PQBP1, PRADC1
PRCP, PRDM2, PRDM4, PRDM8, PREPL, PREX2, PRG4, PRKAG3, PRKCH, PRKN, PRMT2, PROCR, PRODH, PROM1, PROX1, PRPF3, PRPF40B, PRRG3, PRRX1, PRSS36, PRSS53, PSEN2, PSENEN, PSMD14, PSMD2, PSMG2, PSORS1C1, PSORS1C2, PSPC1, PTCD1, PTCH1, PTEN, PTGDR2, PTGDS, PTGER1, PTGER3, PTGER4, PTGES2, PTGIS, PTH2, PTK6, PTK7, PTOV1, PTP4A2, PTPN11, PTPRH, PTPRT, PTPRU, PUF60, PUM1
PUM2, PWP1, PXDN, PXDNL, PXK, PYCARD, Q1T7F1, QRFPR, QSOX1, QSOX2, RAB11FIP1, RAB11FIP5, RAB2B, RAB31, RAB32, RAB3IP, RAB40AL, RAB41, RAB43, RAB6C, RAB7B, RAC3, RAI1, RAI14, RALGPS1, RALY, RANBP3, RANBP9, RANGRF, RAP1GAP2, RAPGEF1, RAPGEF2, RAPGEF3, RAPGEF6, RAPH1, RARRES2, RASGRP2, RASGRP4, RASIP1, RASL10B, RBAK, RBBP6, RBM14, RBM20, RBM23, RBM39, RBM4, RBMS1, RBMS3, RBP7
RBPMS, RCAN2, RCAN3, RDH10, RECQL, REEP2, REEP5, REG3G, RELL2, REM1, REPS1, RERG, REXO2, RGCC, RGL1, RGS4, RHBDF1, RHBDL1, RHOBTB2, RHOD, RHOJ, RHOT1, RHOT2, RIC3, RIG, RILP, RIN2, RIOX2, RIPK2, RIPK3, RNASE6, RNASE7, RNF11, RNF115, RNF135, RNF139, RNF141, RNF144B, RNF181, RNF19A, RNF34, RNF40, RNF7, RNFT1, RNGTT, RNLS, RNPC3, RNPEPL1, ROGDI, RP1
RPAIN, RPGR, RPH3AL, RPS24, RPS6KA5, RPS6KC1, RRAD, RRAGA, RRAS2, RREB1, RSF1, RSL1D1, RTKN, RTN4, RTN4IP1, RTN4R, RTP3, RTRAF, RUNX1, RUNX1T1, RUVBL1, RWDD3, RXFP1, S100A1, S100A13, S100A14, S100P, S1PR3, SAAL1, SACM1L, SALL2, SALL3, SAMHD1, SAP30L, SAPCD2, SARNP, SCAF1, SCAMP3, SCARF2, SCG3, SCHIP1, SCMH1, SCN1B, SCN4B, SCN7A, SCNN1A, SCO1, SCOC, SDAD1, SDCBP
SDR16C5, SEC23IP, SEC24D, SELENOK, SELENON, SELENOP, SELENOW, SEMA3C, SEMA3F, SEMA4D, SEMA7A, SEPTIN10, SEPTIN4, SEPTIN5, SEPTIN8, SERBP1, SERF1A, SERINC5, SERPINA5, SERPINB12, SETDB2, SETX, SF1, SFRP1, SFRP2, SFRP5, SGCB, SGK1, SGK3, SGMS1, SGMS2, SGPP2, SGSM1, SH2D2A, SH3BGR, SH3BGRL3, SH3D19, SH3GLB1, SH3RF2, SHARPIN, SHOX, SHOX2, SHPK, SIGMAR1, SIKE1, SIL1, SIRPA, SIRPG, SIRT2, SKIL
SLA, SLAMF9, SLC10A4, SLC10A6, SLC10A7, SLC12A6, SLC12A7, SLC12A9, SLC13A4, SLC15A4, SLC16A1, SLC16A10, SLC16A12, SLC16A2, SLC16A7, SLC17A4, SLC19A2, SLC1A3, SLC1A7, SLC22A1, SLC22A13, SLC22A15, SLC22A16, SLC22A3, SLC22A4, SLC22A5, SLC22A7, SLC25A11, SLC25A12, SLC25A13, SLC25A15, SLC25A24, SLC25A26, SLC25A28, SLC25A33, SLC26A11, SLC26A6, SLC27A2, SLC27A4, SLC27A6, SLC28A2, SLC28A3, SLC29A2, SLC29A3, SLC29A4, SLC2A11, SLC2A12, SLC2A4RG, SLC30A6, SLC31A2
SLC33A1, SLC35B2, SLC35D2, SLC35F6, SLC38A1, SLC39A6, SLC39A8, SLC39A9, SLC41A1, SLC46A1, SLC48A1, SLC49A4, SLC4A3, SLC4A4, SLC4A5, SLC4A7, SLC51A, SLC51B, SLC5A11, SLC5A6, SLC67A1, SLC6A12, SLC6A19, SLC6A6, SLC6A8, SLC7A10, SLC7A2, SLC7A6, SLC7A7, SLC7A8, SLC8A1, SLC9A6, SLC9A9, SLCO1B1, SLCO2A1, SLCO2B1, SLCO4A1, SLF2, SLIRP, SLK, SMAD1, SMAD2, SMAD6, SMAD9, SMARCC1, SMARCD1, SMARCD3, SMG1, SMIM11, SMNDC1
SMPD4, SMPX, SMR3B, SMYD1, SNAI2, SNAP29, SNCAIP, SNCG, SNIP1, SNRNP35, SNTA1, SNURF, SNX33, SNX9, SOCS2, SOCS3, SOD3, SON, SORBS1, SORBS2, SORCS2, SORT1, SOX10, SOX11, SOX12, SOX13, SOX18, SOX4, SP110, SP140, SPAAR, SPAG16, SPARCL1, SPAST, SPATA13, SPATA9, SPDYA, SPDYE1, SPG21, SPHK1, SPHKAP, SPON1, SPTBN5, SPTLC3, SRFBP1, SRPK1, SRPK2, SRPX, SRPX2, SRR
SRSF9, SSBP3, SSC5D, SSPN, SSTR5, SSX2IP, ST13P4, ST18, ST20, ST3GAL2, ST3GAL4, ST6GALNAC2, ST7, ST8SIA2, STAT3, STAU1, STBD1, STC1, STC2, STEAP2, STEAP4, STH, STK10, STK17A, STK17B, STK33, STK40, STRADB, STT3B, STUB1, STX10, STX3, STX8, STXBP6, SUCLG2, SUCO, SUGP1, SULF2, SUMF1, SUMF2, SUN2, SUPT3H, SVEP1, SYAP1, SYF2, SYNCRIP, SYNE1, SYNE2, SYNM, SYT14P1
TAC4, TACC2, TAFAZZIN, TAOK3, TAX1BP3, TBC1D23, TBC1D3H, TBC1D4, TBC1D7, TBKBP1, TBPL2, TBRG4, TBX2, TCAP, TCEAL1, TCF20, TCF25, TCHP, TDRD3, TEAD1, TEAD4, TECRL, TENM2, TESC, TFAP2D, TFCP2, TFDP1, TFDP2, TFPI2, TGFBI, TGFBR1, TGIF2, TGS1, THAP1, THAP3, THAP5, THUMPD2, TIA1, TIAL1, TICAM2, TIMELESS, TIMM10, TIMM10B, TIMM13, TIMM17B, TIMM8A, TIMM8B, TIMM9, TIMMDC1, TIMP4
TINAGL1, TINF2, TIRAP, TJP2, TLCD3A, TLE2, TLE5, TLK2, TM9SF1, TM9SF2, TMEFF1, TMEM115, TMEM121, TMEM183BP, TMEM204, TMEM260, TMEM43, TMEM47, TMEM70, TMEM74, TMLHE, TMOD1, TMPRSS9, TNFAIP8, TNFRSF10B, TNFRSF10C, TNFRSF10D, TNFRSF11B, TNFRSF12A, TNFRSF21, TNFSF11, TNFSF13B, TNFSF14, TNIK, TNIP3, TNKS1BP1, TNKS2, TNNT2, TNS2, TNS3, TOM1, TOM1L2, TONSL, TOP1MT, TOP3A, TOP3B, TOPBP1, TOPORS, TP53, TP53I13
TP53TG3E, TP53TG5, TP63, TP73, TPCN1, TPD52, TPK1, TPP1, TPR, TPRA1, TPSAB1, TPSD1, TPST1, TRA2B, TRAF6, TRAF7, TRAK2, TRAP1, TRAPPC2, TRAPPC2B, TRAPPC9, TRARG1, TREX1, TREX2, TRIB3, TRIM16, TRIM3, TRIM33, TRIM36, TRIM39, TRIM41, TRIM45, TRIM54, TRIM63, TRIM7, TRIO, TRIOBP, TRIP10, TRIP11, TRIP6, TRMU, TRPC4, TRPM2, TRUB1, TSC2, TSC22D3, TSG101, TSLP, TSPOAP1, TSPYL1
TSPYL2, TSTD1, TTBK1, TTLL1, TTLL3, TTLL5, TTYH2, TTYH3, TUBA8, TUBGCP5, TUSC2, TUSC3, TWF1, TWNK, TXLNA, TXLNG, TXNRD1, TXNRD2, U2AF1L4, UACA, UBAP1, UBE2I, UBE2O, UBE2V1, UBE2W, UBE4B, UBL5, UBL7, UBOX5, UBQLN1, UBQLN4, UBXN4, UCHL3, UCP3, UGDH, UGGT1, UGGT2, UGP2, UHRF1, UIMC1, ULBP1, ULK1, ULK3, UNC13D, UNC93B1, UPF3B, UQCC2, UQCRC1, URI1, USH2A
USHBP1, USP15, USP17L24, USP21, USP22, USP25, USP47, USP53, UTP20, UTS2R, UXT, VASH1, VASN, VDAC1, VEGFB, VEGFC, VEGFD, VIPR1, VLDLR, VPS11, VPS13A, VPS18, VPS25, VPS29, VPS35, VPS39, VPS45, VRK2, VSX1, WAPL, WBP11, WDR25, WDR26, WDR36, WDR45, WDR45B, WDR77, WHAMM, WIPF1, WIPI1, WIPI2, WNK1, WNK2, WNT10B, WRAP73, WWC1, WWP1, WWP2, WWTR1, XG
XK, XPNPEP1, XPNPEP2, XPO1, XPO5, XPR1, XRN1, XRN2, YBX3, YEATS4, YPEL2, YWHAG, YWHAQ, YY1AP1, ZBED1, ZBED4, ZBTB18, ZBTB34, ZC3H12A, ZC3HC1, ZDHHC1, ZDHHC15, ZDHHC17, ZDHHC3, ZEB1, ZER1, ZFAND5, ZFAND6, ZFP90, ZFR, ZFYVE1, ZFYVE16, ZFYVE19, ZKSCAN4, ZMAT3, ZMIZ2, ZMYM3, ZMYM4, ZMYM6, ZMYND19, ZNF107, ZNF133, ZNF136, ZNF140, ZNF169, ZNF174, ZNF205, ZNF22, ZNF236, ZNF24
ZNF263, ZNF264, ZNF268, ZNF284, ZNF300, ZNF320, ZNF322, ZNF330, ZNF333, ZNF354C, ZNF383, ZNF397, ZNF41, ZNF418, ZNF423, ZNF436, ZNF468, ZNF480, ZNF540, ZNF641, ZNF649, ZNF71, ZSCAN31, ZXDA, ZXDB, ZXDC

Category: Heart